MNXR160314: Omega-6 desaturase (20:5(5Z,8Z,11Z,14Z,17Z)/18:2(9Z,12Z)) (PC sn-2)

Reaction: Phosphatidylcholine(20:5(5Z,8Z,11Z,14Z,17Z)/18:1(9Z)) + 2 NADH + 2 Ferricytochrome b5 + O2 = Phosphatidylcholine(20:5(5Z,8Z,11Z,14Z,17Z)/18:2(9Z,12Z)) + 2 Ferrocytochrome b5 + 2 NAD(+) + 2 H2O
Not balanced or not checked.

The same reaction in each source database:
- BiGG PCD12DS_EPA_LNA_sn2_c (Omega-6 desaturase (20:5(5Z,8Z,11Z,14Z,17Z)/18:2(9Z,12Z)) (PC sn-2)): 2 H2O H2O + 2 Nicotinamide adenine dinucleotide + 2 Ferrocytochrome b5 + Phosphatidylcholine(20:5(5Z,8Z,11Z,14Z,17Z)/18:2(9Z,12Z)) = 2 Nicotinamide adenine dinucleotide - reduced + O2 O2 + 2 Ferricytochrome b5 + Phosphatidylcholine(20:5(5Z,8Z,11Z,14Z,17Z)/18:1(9Z))
